Reaction: 1D-myo-inositol 1,4,5-trisphosphate (MNXM1103971) + Diacylglycerol (homo sapiens, C18:2, C18:1) (MNXM146269) = Phosphatidylinositol 4,5-bisphosphate (homo sapiens, C18:2, C18:1) (MNXM147600) + H2O (WATER)
Not balanced or not checked.

The same reaction in each source database:
- BiGG: H+ + 1D myo Inositol 1 4 5 trisphosphate C6H9O15P3 + Diacylglycerol (homo sapiens, C18:2, C18:1) = H2O H2O + Phosphatidylinositol 4,5-bisphosphate (homo sapiens, C18:2, C18:1)

Names: Phosphatidylinositol 4,5-bisphosphate phospholipase C (C18:2, C18:1)

Source identifiers: BiGG PI45PLC_18_2_18_1
MetaNetX MNXR102741
